Organism: Homo sapiens
Category: Drug Action

Compounds and other labels in the diagram:
Potassium

Pathway: Potassium alum Drug Metabolism Action Pathway (PW145967)